L-isoleucine biosynthesis in Staphylococcus aureus (strain MRSA252)

Class: Amino-acid biosynthesis

Sub-pathway: 2-oxobutanoate from L-threonine
Step 1 of 1: L-threonine dehydratase biosynthetic IlvA, gene ilvA (SAR2148), UniProt Q3V7T5, EC 4.3.1.19
  L-threonine = 2-oxobutanoate + NH4(+) [RHEA:22108]
  Cofactors: pyridoxal 5'-phosphate
  Function: Catalyzes the anaerobic formation of alpha-ketobutyrate and ammonia from threonine in a two-step reaction. The first step involved a dehydration of threonine and a production of enamine intermediates (aminocrotonate), which tautomerizes to its imine form (iminobutyrate). Both intermediates are unstable and short-lived. The second step is the nonenzymatic hydrolysis of the enamine/imine intermediates to form 2-ketobutyrate and free ammonia. In the low water environment of the cell, the second step is accelerated by RidA (By similarity).

Sub-pathway: L-isoleucine from 2-oxobutanoate
Step 2 of 4: Ketol-acid reductoisomerase (NADP(+)), gene ilvC (SAR2143), UniProt Q6GF17, EC 1.1.1.86
  (2R)-2,3-dihydroxy-3-methylbutanoate + NADP(+) = (2S)-2-acetolactate + NADPH + H(+) [RHEA:22068]
  (2R,3R)-2,3-dihydroxy-3-methylpentanoate + NADP(+) = (S)-2-ethyl-2-hydroxy-3-oxobutanoate + NADPH + H(+) [RHEA:13493]
  Cofactors: Mg(2+)
  Evidence for the pathway: by sequence model
Step 3 of 4: Dihydroxy-acid dehydratase, gene ilvD (SAR2140), UniProt Q6GF19, EC 4.2.1.9
  (2R)-2,3-dihydroxy-3-methylbutanoate => 3-methyl-2-oxobutanoate + H2O [RHEA:24809]
  (2R,3R)-2,3-dihydroxy-3-methylpentanoate => (S)-3-methyl-2-oxopentanoate + H2O [RHEA:27694]
  Cofactors: [2Fe-2S] cluster, Mg(2+)
  Evidence for the pathway: by sequence model
Step 4 of 4: Probable branched-chain-amino-acid aminotransferase, gene ilvE (SAR0559), UniProt Q6GJB4, EC 2.6.1.42
  L-leucine + 2-oxoglutarate = 4-methyl-2-oxopentanoate + L-glutamate [RHEA:18321]
  L-isoleucine + 2-oxoglutarate = (S)-3-methyl-2-oxopentanoate + L-glutamate [RHEA:24801]
  L-valine + 2-oxoglutarate = 3-methyl-2-oxobutanoate + L-glutamate [RHEA:24813]
  Cofactors: pyridoxal 5'-phosphate
